Maintenance of genome integrity by the late-acting cytoplasmic iron-sulfur assembly (CIA) complex
Maintenance of genome integrity by the late-acting cytoplasmic iron-sulfur assembly (CIA) complex. M. S. Petronek, et al. Front Genet. 2023;14:1152398. PMC10031043, F1

Schematic overview of the late-acting, cytosolic iron-sulfur assembly machinery (CIA complex). This schematic represents the general, proposed mechanism of [4Fe-4S]2+ cluster trafficking through the CIA complex for insertion into cytosolic and nuclear [4Fe-4S]2+ enzymes; however, not all factors are required definitively, and the utilization of this pathway can be highly context-dependent. For example, ribonucleotide reductase, critical for S-phase cell cycle entry to begin DNA replication, contains a di-ferric center whose formation is mediated by GLRX3 ().

Possible Homo sapiens genes, matched automatically to the figure's text: ABCB7, CISD1, CISD2, NDOR1, GLRX3, CIAO3, CIAO1, CIAO2B, MMS19, PRIM2, POLE, RTEL1, DNA2, MUTYH, NTHL1
